Neovascularization processes
Homo sapiens pathway, WikiPathways WP4331
Classified as: smooth muscle cell; pericyte cell; cardiovascular system homeostasis pathway; endothelial cell

Neovascularization (aka new vessel formation) is a crucial process related to wound healing. It supplies oxygen and nutrients to, and carries waste from, damaged tissue. Angiogenesis is a type of neovascularization, being a vital process in growth, development, and wound healing.

How the pathway is wired (the order is not curated; it follows the arrows of the diagram):
1. VEGF -> DLL4
2. VEGF binds VEGFR3 (FLT4)
3. VEGF binds VEGFR2 (KDR)
4. VEGFR3 (FLT4) -> DLL2
5. DLL2 -> (Notch1, Notch4)
6. (Notch1, Notch4) -> DLL4
7. (Notch1, Notch4) -| VEGFR3 (FLT4)
8. (Notch1, Notch4) -> (EPHB4, EPHB2)
9. VEGFR2 (KDR) -> (FAK, ERK1 (MAPK3), ERK2 (MAPK1), PI3K, AKT1, JNK2 (MAPK9), JNK1 (MAPK8))
10. VEGFR2 (KDR) -> DLL2
11. (FAK, ERK1 (MAPK3), ERK2 (MAPK1), PI3K, AKT1, JNK2 (MAPK9), JNK1 (MAPK8)) -> [De novo arteriogenesis]
12. (FAK, ERK1 (MAPK3), ERK2 (MAPK1), PI3K, AKT1, JNK2 (MAPK9), JNK1 (MAPK8)) -> [Proliferation]
13. (FAK, ERK1 (MAPK3), ERK2 (MAPK1), PI3K, AKT1, JNK2 (MAPK9), JNK1 (MAPK8)) -> [Tube formation]
14. (FAK, ERK1 (MAPK3), ERK2 (MAPK1), PI3K, AKT1, JNK2 (MAPK9), JNK1 (MAPK8)) -> [Migration]
15. (FAK, ERK1 (MAPK3), ERK2 (MAPK1), PI3K, AKT1, JNK2 (MAPK9), JNK1 (MAPK8)) -> NO
16. (FAK, ERK1 (MAPK3), ERK2 (MAPK1), PI3K, AKT1, JNK2 (MAPK9), JNK1 (MAPK8)) -| [Apoptosis]
17. (FAK, ERK1 (MAPK3), ERK2 (MAPK1), PI3K, AKT1, JNK2 (MAPK9), JNK1 (MAPK8)) -> Integrins
18. (FAK, ERK1 (MAPK3), ERK2 (MAPK1), PI3K, AKT1, JNK2 (MAPK9), JNK1 (MAPK8)) -> (ANGPT1, PDGF-beta (PDGFB))
19. NO -> MMP9
20. MMP9 -> mKitL (KITLG)
21. mKitL (KITLG) -> sKitL (KITLG)
22. sKitL (KITLG) -> cKit
23. Integrins -> [Migration]
24. EPHB4 => (FAK, ERK1 (MAPK3), ERK2 (MAPK1), PI3K, AKT1, JNK2 (MAPK9), JNK1 (MAPK8))
25. SDF-1 (CXCL12) -> CXCR4
26. JAG1 -> (Notch1, Notch4)
27. JAG1 -> NOTCH3
28. NOTCH3 -> CXCR4
29. [Shear stress] -> [Apoptosis]
30. [Shear stress] -> NF-kappaB (NFKB1:NFKB2:RELA:RELB:REL complex)
31. NF-kappaB (NFKB1:NFKB2:RELA:RELB:REL complex) -> HIF1A
32. HIF1A -> Integrins
33. HIF1A => (VEGFR, VEGF, SDF- (CXCL12))
34. HIF1A -> (SMAD1, SMAD5, Smad8 (SMAD9))
35. HIF1A -> TGFB1:TGFB2:TGFB3 complex
36. (SMAD1, SMAD5, Smad8 (SMAD9)) -> TGFBR1
37. [Cell recruitment] => [Vessel maturation]
38. TGFBR1 -> ALK1 (ACVRL1):ALK5 (TGFBR1) complex
39. ALK1 (ACVRL1):ALK5 (TGFBR1) complex -> [Cell differentiation]
40. [Cell differentiation] -> MSC + Pericytes + SMC
41. TGFB1:TGFB2:TGFB3 complex => [Matrix and collagen deposition]
42. TGFB1:TGFB2:TGFB3 complex -> TGFB1:TGFB2:TGFB3 complex (promoted by ALK1 (ACVRL1); inhibited by ALK5 (TGFBR1))
43. TGFB1:TGFB2:TGFB3 complex -> TGFBR1
44. [Matrix and collagen deposition] -> [Remodeling arteriogenesis]
45. [Remodeling arteriogenesis] -> [Vessel maturation]
46. PDGF-BB => [Vessel maturation]
47. TGFB2 -> [Angiogenesis] (with TGFB1)
48. (SMAD2, SMAD3) => CXCR4
49. (SMAD2, SMAD3) -| [Angiogenesis] (with TGFB3)

Members (38): NFKB1, NOTCH1, FLT4, KDR, EPHB4, MMP9, KITLG, KIT, DLL4, JAG1, NOTCH3, CXCR4, CXCL12, ANGPT1, VEGFR, HIF1A, TGFB1, TGFB2, TGFB3, SMAD1, SMAD2, TGFBR1, ACVRL1, EPHB2, MAPK3, MAPK1, AKT1, MAPK9, MAPK8, SMAD5, SMAD9, SMAD3, NFKB2, RELA, RELB, REL, PDGFB, NOTCH4

Linked pathways: De novo arteriogenesis; Proliferation; Tube formation; Migration; Apoptosis; Angiogenesis; Arteriolar specification; VEGF signaling; Notch signaling; Sprouting angiogenesis; Vasculogenesis; Cell recruitment; Vessel maturation; Remodeling arteriogenesis; Shear stress; Cell differentiation; Matrix and collagen deposition; TGF-beta signaling
Diagram labels: Tip EC; Stalk EC; SMC; EPC; HSC
Notes on components:
- mKitL (KITLG): "The ligand for the c-Kit receptor, KitL, exists as a membrane-associated (mKitL) and a soluble form (sKitL)." [PMID:30410062]. Annotated with KitL, since no separate IDs could be found.
- sKitL (KITLG): "The ligand for the c-Kit receptor, KitL, exists as a membrane-associated (mKitL) and a soluble form (sKitL)." [PMID:30410062]. Annotated with KitL, since no separate IDs could be found.
- PDGF-BB: "Platelet-derived growth factor is a dimeric glycoprotein that can be composed of two A subunits (PDGF-AA), two B subunits (PDGF-BB), or one of each (PDGF-AB)." SOucre: [https://en.wikipedia.org/wiki/Platelet-derived_growth_factor]. Annotated with enzyme family identifier.
- JNK2 (MAPK9): AKA MAPK9, Source: [https://www.uniprot.org/uniprot/P45984]
- Smad8 (SMAD9): aka Mothers against decapentaplegic homolog 9 also known as SMAD9, SMAD8, and MADH6
- VEGF: Large protein family, unclear which specific ID is needed.
References:
- Murakami M et al. (2008) Fibroblast growth factor regulation of neovascularization. Curr Opin Hematol. PMID 18391788